Endogenous Specialized Proresolving Mediators in Mast Cells and Their Involvement in Inflammation and Resolution
The Role of Endogenous Specialized Proresolving Mediators in Mast Cells and Their Involvement in Inflammation and Resolution. Nobuyuki Fukuishi, et al. Int J Mol Sci. 2025 Feb;26(4). PMC11855587, F4

Biosynthetic pathway of E-type resolvin family from eicosapentaenoic acid

Text mining of the figure suggests these Homo sapiens genes: TIMP1, ALOX15, ALOX5, PTGS2, MTCO2P12
